GRM8
Type: protein
Organism: Homo sapiens
Identifier: O00222
Protein name: Metabotropic glutamate receptor 8

Curated causal relations that act on it:
- glutamic acid (small molecule) up-regulates the activity of GRM8 by chemical activation.
  Evidence (PMID 25042998; Homo sapiens): Metabotropic glutamate receptors are class C G-protein-coupled receptors which respond to the neurotransmitter glutamate